Gluconeogenesis in Archaeoglobus fulgidus (strain ATCC 49558 / DSM 4304 / JCM 9628 / NBRC 100126 / VC-16)

Class: Carbohydrate biosynthesis

Member: Probable phosphoenolpyruvate synthase, gene ppsA (AF_0710), UniProt O29548, EC 2.7.9.2
  pyruvate + ATP + H2O = phosphoenolpyruvate + AMP + phosphate + 2 H(+) [RHEA:11364]
  Cofactors: Mg(2+)
  Function: Catalyzes the phosphorylation of pyruvate to phosphoenolpyruvate.
Member: Pyruvate carboxylase subunit A, gene pycA (AF_0220), UniProt O30019, EC 6.4.1.1
  hydrogencarbonate + pyruvate + ATP = oxaloacetate + ADP + phosphate + H(+) [RHEA:20844]
  Cofactors: Mg(2+), Mn(2+), Co(2+)
Member: Triosephosphate isomerase, gene tpiA (AF_1304), UniProt O28965, EC 5.3.1.1
  D-glyceraldehyde 3-phosphate = dihydroxyacetone phosphate [RHEA:18585]
  Location: Cytoplasm
  Evidence for the pathway: by sequence model
